Activated SFK interfere with dimerization and nuclear translocation of pSTAT5A in BCR-ABL expressing cells
Src family kinases interfere with dimerization of STAT5A through a phosphotyrosine-SH2 domain interaction. Dirk Fahrenkamp, et al. Cell Commun Signal. 2015;13:10. PMC4350284, F5

Activated SFK interfere with dimerization and nuclear translocation of pSTAT5A in BCR-ABL expressing cells. Left scheme: Classical activation of the JAK2-STAT5A signaling pathway downstream of the EpoR. Right scheme: BCR-ABL directly phosphorylates STAT5AY694 resulting in STAT5A dimerization, nuclear accumulation and finally target gene expression []. In the presence of BCR-ABL, a predominantly cytoplasmic localization of pSTAT5A is achieved (i) upon binding to the scaffolding adaptor Gab2 resulting in pro-survival signaling through PI3K/Akt activation [] and (ii) through binding of the STAT5A SH2 domain to the phosphorylated activation loop of SFK, a mechanism that interferes with STAT5A dimerization and subsequent nuclear accumulation. Constitutively active STAT5AS710F escapes the SFK-mediated cytoplasmic retention. Flashes indicate phosphorylation events.

Possible Homo sapiens genes, matched automatically to the figure's text: EPO, GAB2, BCR
